Relations of Homo sapiens PCDHB1 in Comparative Toxicogenomics Database, through Pathway Commons
Gene-to-gene relations here were derived automatically, often by joining two papers through a shared chemical. They need not mean that one gene acts on the other.

PCDHB1 has its state changed by CXCL8 [PMID 25435355, 28238931]; HSPA1A [PMID 25435355, 31730894].
PCDHB1 is affected by CGP 52608 [PMID 28238834]; Delta(9)-tetrahydrocannabinol [PMID 29691375]; arsenite(3-) [PMID 23974009]; benzo[a]pyrene [PMID 25435355, 27901495]; paracetamol [PMID 26690555]; valproic acid [PMID 29154799].
PCDHB1 is in a complex with RORA.